Calr3 (MGI:MGI:1920566)
GO-CAM causal activity model. Organism: Mus musculus.

Annotated activities:
- Calr3 has protein binding; input Pdcl; occurs in testis [PMID 22357757]
- Calr3 has protein folding chaperone; input Adam3; occurs in sperm [PMID 22357757]